4-coumarate degradation (aerobic)

7 reactions in ModelSEED biochemistry, ordered through shared intermediates.

1. 4-Coumarate:CoA ligase (AMP-forming) (rxn01182): ATP + CoA + 4-Coumarate <=> PPi + AMP + 4-Coumaroyl-CoA. EC 6.2.1.12; dG'0 -2.8 +/- 0.4 kcal/mol (eQuilibrator)
2. RXN-11244.c (rxn21571): 3-(4-hydroxyphenyl)-3-hydroxy-propanoyl-CoA <=> H2O + 4-Coumaroyl-CoA. EC 4.2.1.17; dG'0 0.6 +/- 0.4 kcal/mol (eQuilibrator)
3. 3-(4-hydroxyphenyl)-3-hydroxy-propionyl-CoA aldolase (rxn23641): 3-(4-hydroxyphenyl)-3-hydroxy-propanoyl-CoA <=> Acetyl-CoA + p-Hydroxybenzaldehyde. EC 4.1.2.-; dG'0 0.3 +/- 0.3 kcal/mol (eQuilibrator)
4. 4-hydroxybenzaldehyde:NAD+ oxidoreductase (rxn00957): H2O + NAD + p-Hydroxybenzaldehyde => NADH + 2 H+ + 4-Hydroxybenzoate. EC 1.2.1.28, 1.2.1.64; dG'0 -8.4 +/- 0.4 kcal/mol (eQuilibrator)
5. 4-hydroxybenzoate,NADPH:oxygen oxidoreductase (3-hydroxylating) (rxn00962): NADPH + O2 + H+ + 4-Hydroxybenzoate => H2O + NADP + Protocatechuate. EC 1.14.13.2, 1.14.13.33
6. 4-Hydroxybenzaldehyde:NADP+ oxidoreductase (rxn00958): H2O + NADP + p-Hydroxybenzaldehyde => NADPH + 2 H+ + 4-Hydroxybenzoate. EC 1.2.1.7; dG'0 -8.4 +/- 0.4 kcal/mol (eQuilibrator)
7. 4-hydroxybenzaldehyde dehydrogenase (rxn23643): H2O + p-Hydroxybenzaldehyde + NAD-P-OR-NOP <=> 2 H+ + 4-Hydroxybenzoate + NADH-P-OR-NOP. EC 1.2.1.-

Classes: Phenylpropanoid Derivative Degradation; Phenolic Compound Degradation; Secondary Metabolite Degradation; Aromatic Compound Degradation; Degradation/Utilization/Assimilation